Pathway: selenocysteinyl-tRNA(Sec) biosynthesis
Organism: Maricaulis maris (strain MCS10) (Caulobacter maris)

Class: Aminoacyl-tRNA biosynthesis

Sub-pathway: L-seryl-tRNA(Sec) from L-serine and tRNA(Sec)
Step 1 of 1: Serine--tRNA ligase, gene serS (Mmar10_1906), UniProt Q0AND9, EC 6.1.1.11
  tRNA(Ser) + L-serine + ATP = L-seryl-tRNA(Ser) + AMP + diphosphate + H(+) [RHEA:12292]
  tRNA(Sec) + L-serine + ATP = L-seryl-tRNA(Sec) + AMP + diphosphate + H(+) [RHEA:42580]
  Location: Cytoplasm
  Evidence for the pathway: by sequence model
